# Slc27a6, solute carrier family 27 (fatty acid transporter), member 6 (Mus musculus)

Lipid-related gene in the LIPID MAPS Proteome Database (LMP003784). Gene ID 225579. UniProt E9Q9W4.

Synonyms: 4732438L20Rik; FACVL2; FATP6; VLCS-H1
Map Location: 18 D3 18
GO function: long-chain fatty acid-CoA ligase activity (TAS); very long-chain fatty acid-CoA ligase activity (IDA)
GO process: long-chain fatty acid metabolic process (TAS)
GO component: endoplasmic reticulum (TAS)
Domains: AMP-binding enzyme C-terminal domain; AMP-binding, conserved site; AMP-dependent synthetase/ligase